Gene cluster studied by experiment.
Organism: uncultured bacterium
Genome: LT674124, 1-40228
Loci: SIP56288.1-SIP56310.1
Evidence: fosmid library screen, enzyme activity assay, thin layer chromatography
PMID: 28091525

Genes in order:

SIP56288.1, 1-2372 (-): CAZyme, GH9
SIP56289.1, 2378-3613 (-): Cellobiose 2-epimerase
SIP56290.1, 3781-5469 (-): SusD family protein
SIP56291.1, 5501-8716 (-): transporter, TC 1.B.14.6.1
SIP56292.1, 8759-11134 (-): CAZyme, GH31_3
SIP56293.1, 11395-15315 (+): transcription factor, HTH_AraC,HTH_AraC,DBD-SUPERFAMILY + 0036286,DBD-SUPERFAMILY + 0035607
SIP56294.1, 15321-17051 (-): CAZyme, GH9
SIP56295.1, 17076-18977 (-): CAZyme, GH30
SIP56296.1, 18974-20299 (-): Cellobiose 2-epimerase
SIP56297.1, 20600-23134 (+): CAZyme, GH9
SIP56298.1, 23286-24707 (-): CAZyme, CE20
SIP56299.1, 24901-26028 (+): signal transduction protein, ATPase_2
SIP56300.1, 26052-27287 (-): hypothetical protein
SIP56301.1, 27320-28195 (-): hypothetical protein
SIP56302.1, 29550-32894 (+): hypothetical protein
SIP56303.1, 32998-33654 (+): CAZyme, CE4
SIP56304.1, 33798-34694 (-): hypothetical protein
SIP56305.1, 35016-36905 (+): signal transduction protein, HATPase_c
SIP56306.1, 36902-37534 (+): transcription factor, GerE,DBD-SUPERFAMILY + 0041905
SIP56307.1, 37613-38845 (-): hypothetical protein
SIP56308.1, 39020-39823 (-): Gluconate 5-dehydrogenase
SIP56309.1, 39862-40014 (-): 4-deoxy-L-threo-5-hexosulose-uronate ketol-isomerase
SIP56310.1, 40028-40228 (-): hypothetical protein

Together, these records describe beta-glucan degradation locus of uncultured bacterium (PUL0334).